MNXR164553: reaction in the MetaNetX namespace

Reaction: H(+) (MNXM1) + Fe(III)-[N-(2,3-dihydroxybenzoyl)-L-serine]3 (MNXM727046) + H2O (WATER) = N-(2,3-dihydroxybenzoyl)-L-serine (MNXM729151) + iron(III)-[(2,3-dihydroxybenzoylserine)2] complex (MNXM819174)
Mass and charge balanced.
Compounds:
- H(+) (MNXM1; mnx:PROTON), H, charge 1, SMILES [H+]
- Fe(III)-[N-(2,3-dihydroxybenzoyl)-L-serine]3 (MNXM727046; chebi:143011), C30H22FeN3O16, charge -4, SMILES O=C1N[C@H](C(=O)[O-])COC(=O)[C@@H]2COC(=O)[C@H](CO)NC(=O)C3=C4O[Fe-3]56(OC7=CC=CC1=C7O5)(OC4=CC=C3)OC1=CC=CC(=C1O6)C(=O)N2
- H2O (WATER; mnx:WATER), H2O, charge 0, SMILES [H]O[H]
- N-(2,3-dihydroxybenzoyl)-L-serine (MNXM729151; chebi:58154), C10H10NO6, charge -1, SMILES O=C(N[C@@H](CO)C(=O)[O-])C1=CC=CC(O)=C1O
- iron(III)-[(2,3-dihydroxybenzoylserine)2] complex (MNXM819174; metacycM:CPD-21612), C20H15FeN2O11, charge -2, SMILES O=C1N[C@@H](CO)C(=O)OC[C@H](C(=O)[O-])NC(=O)C2=C3O[Fe-]4(OC5=CC=CC1=C5O4)OC3=CC=C2

The same reaction in each source database:
- MetaCyc RXN-20023: iron(III)-[N-(2,3-dihydroxybenzoyl)-L-serine trimer] complex + H2O + H+ => iron(III)-[(2,3-dihydroxybenzoylserine)2] complex + N-(2,3-dihydroxybenzoyl)-L-serine
